18-Hydroxynorfluorocurarine
KEGG compound C22924

Properties:
Formula: C19H20N2O2
Exact mass: 308.1525
Mol weight: 308.37

Reactions:
Norfluorocurarine + [Reduced NADPH---hemoprotein reductase] + Oxygen <=> 18-Hydroxynorfluorocurarine + [Oxidized NADPH---hemoprotein reductase] + H2O (R13332, EC 1.14.14.188)
18-Hydroxynorfluorocurarine + NADPH + H+ <=> Wieland-Gumlich aldehyde + NADP+ (R13333, EC 1.5.1.57)

Pathways:
Indole alkaloid biosynthesis (map00901)
Metabolic pathways (map01100)
Biosynthesis of secondary metabolites (map01110)

Modules:
Strychnine biosynthesis, geissoschizine => strychnine (M00980)

Cross-references:
PubChem: 497620275
